# ST8SIA3
Organism: Homo sapiens

Complexes listed under this subunit:
1. ST8SIA3 x2 [PDB; PDB:5cxy, PDB:5bo6, PDB:5bo8, PDB:5bo7, PDB:5bo9]